Complex: Dlg4-Cacng8 complex
Organism: Rattus norvegicus
Source: CORUM 5.0

Subunits:
Cacng8
Dlg4